Relations of Homo sapiens PRMT5 in Comparative Toxicogenomics Database, through Pathway Commons
Gene-to-gene relations here were derived automatically, often by joining two papers through a shared chemical. They need not mean that one gene acts on the other.

PRMT5 has its state changed by ABCC1 [PMID 12018890, 23052202, 26598702]; AQP9 [PMID 15336539, 16968895, 19100828, 23563754, 25953102, 26598702]; CSF3 [PMID 22940758, 26598702]; OGA; SLC2A1 [PMID 17064664, 26598702].
PRMT5 is affected by 2,4,6-tribromophenol [PMID 31675489]; 2-methylcholine [PMID 21179406]; Aroclor 1254 [PMID 16934159]; Arsenic Trioxide [PMID 26598702]; CGP 52608 [PMID 28238834]; EPZ015666 [PMID 25915199, 28302565, 29158558, 30957988, 31123343, 31694585 and 1 more]; Lactic Acid [PMID 30851411]; N(alpha)-methyl-L-tryptophan [PMID 31054353]; S-adenosyl-L-homocysteine [PMID 33577917]; Selenium [PMID 19244175]; T-2 toxin [PMID 34581912]; acrolein [PMID 32699268]; aflatoxin B1 [PMID 27153756, 27242039]; all-trans-retinoic acid [PMID 33167477]; alpha-pinene [PMID 32699268]; aristolochic acid A [PMID 33212167]; benzo[a]pyrene [PMID 33278487]; berberine [PMID 27311644]; birabresib [PMID 30076183]; bisphenol A [PMID 21786754, 30903817, 31675489, 34186270]; bisphenol F [PMID 34186270]; carbamazepine [PMID 25979313]; copper(II) sulfate [PMID 19549813]; coumestrol [PMID 19167446]; cyclosporin A [PMID 20106945].
PRMT5 is affected by cylindrospermopsin [PMID 24921660]; deguelin [PMID 33512557]; doxorubicin [PMID 29803840]; endosulfan [PMID 29054638]; enzyme inhibitor [PMID 23301498]; ivermectin [PMID 32959892]; leflunomide [PMID 28988120]; nickel atom [PMID 23195993]; ozone [PMID 32699268]; paracetamol [PMID 21420995]; perfluorononanoic acid [PMID 25812627]; perfluorooctane-1-sulfonic acid [PMID 25812627]; perfluorooctanoic acid [PMID 25812627]; quercetin [PMID 21632981]; ribavirin [PMID 33577917, 34919946]; sirolimus [PMID 31473880]; torkinib [PMID 31473880]; urethane [PMID 28818685]; valproic acid [PMID 23179753, 29154799]; volatile organic compound [PMID 32699268].
PRMT5 is in a complex with BRD4; MIR96; RORA.